Pathway: protein lipoylation via exogenous pathway
Organism: Salmonella gallinarum (strain 287/91 / NCTC 13346)

Class: Protein modification

Sub-pathway: protein N(6)-(lipoyl)lysine from lipoate
Step 1 of 2: Lipoate-protein ligase A, gene lplA (SG4398), UniProt B5R9V4, EC 6.3.1.20
  L-lysyl-[lipoyl-carrier protein] + (R)-lipoate + ATP = N(6)-[(R)-lipoyl]-L-lysyl-[lipoyl-carrier protein] + AMP + diphosphate + H(+) [RHEA:49288]
  Location: Cytoplasm
  Function: Catalyzes both the ATP-dependent activation of exogenously supplied lipoate to lipoyl-AMP and the transfer of the activated lipoyl onto the lipoyl domains of lipoate-dependent enzymes.
  Evidence for the pathway: by sequence model
Step 2 of 2: Lipoate-protein ligase A, gene lplA (SG4398), UniProt B5R9V4, EC 6.3.1.20
  L-lysyl-[lipoyl-carrier protein] + (R)-lipoate + ATP = N(6)-[(R)-lipoyl]-L-lysyl-[lipoyl-carrier protein] + AMP + diphosphate + H(+) [RHEA:49288]
  Location: Cytoplasm
  Evidence for the pathway: by sequence model
